Organism: Escherichia coli K-12 MG1655
General function: transcription, DNA-templated
Specific function: Repressor of the marRAB operon which is involved in the activation of both antibiotic resistance and oxidative stress genes. Binds to the marO operator/promoter site.

Pathways
Collection of Reactions without pathways (PW001891)

Gene Ontology
Function: cellular response to antibiotic; DNA binding; negative regulation of transcription, DNA-templated; response to heat; sequence-specific DNA binding transcription factor activity; transcription, DNA-templated

Protein: Multiple antibiotic resistance protein MarR (marR, b1530, UniProt P27245)